MNXR174497: N-long-chain-fatty-acyl-L-glutamate amidohydrolase

Reaction: Long-Chain-Carboxylates (MNXM528006) + L-glutamate (MNXM741173) = an N-long-chain-fatty-acyl-L-glutamate (MNXM736749) + H2O (WATER)
Not balanced or not checked.
Compounds:
- Long-Chain-Carboxylates (MNXM528006; seedM:cpd27422), CHO2*, charge 0, SMILES [*]C(=O)O[H]
- L-glutamate (MNXM741173; chebi:29985), C5H8NO4, charge -1, SMILES [NH3+][C@@H](CCC(=O)[O-])C(=O)[O-]
- an N-long-chain-fatty-acyl-L-glutamate (MNXM736749; metacycM:CPD-198), C18H30NO5*, charge -2, SMILES [*]CCCCCCCCCCCCC(=O)N[C@@H](CCC(=O)[O-])C(=O)[O-]
- H2O (WATER; mnx:WATER), H2O, charge 0, SMILES [H]O[H]
EC numbers: 3.5.1.55 (long-chain-fatty-acyl-glutamate deacylase)

The same reaction in each source database:
- ModelSEED rxn18163 (N-long-chain-fatty-acyl-L-glutamate amidohydrolase; 3.5.1.55-RXN.c; N-acyl-D-glutamate deacylase; long-chain acylglutamate amidase; long-chain aminoacylase; long-chain-fatty-acyl-glutamate deacylase): H2O + CPD-198 = L-Glutamate + Long-Chain-Carboxylates
